Becn2 (MGI:MGI:2684950)
GO-CAM causal activity model. Organism: Mus musculus.

Annotated activities:
- Becn2 acts causally upstream of or within glucose homeostasis [genetic interaction: PMID 23954414]
- Becn2 acts causally upstream of or within autophagy [sequence orthology: PMID 23954414]
- Becn2 acts causally upstream of or within G protein-coupled receptor catabolic process [sequence orthology: PMID 23954414]
- Becn2 acts causally upstream of or within G protein-coupled receptor catabolic process (input Drd2) [mutant phenotype: PMID 23954414]
- Becn2 acts causally upstream of or within endosome to lysosome transport [sequence orthology: PMID 23954414]
- Becn2 has protein binding; input Gprasp1 [physical interaction: PMID 23954414]
- Becn2 has protein-containing complex binding; input phosphatidylinositol 3-kinase complex, class III [direct assay: PMID 23954414]